MNXR158357: 1-Acylglycerol-3-Phosphate O-Acyltransferase

Reaction: Phosphatidate-Ld-Sm-Pool (MNXM1089005) + CoA (MNXM727276) = Acyl Coenzyme A-Ld-Sm-Pool (MNXM1092073) + a 1-acyl-sn-glycero-3-phosphate (MNXM728506)
Not balanced or not checked.

The same reaction in each source database:
- BiGG HMR_0593 (1-Acylglycerol-3-Phosphate O-Acyltransferase): Coenzyme A + Phosphatidate-Ld-Sm-Pool = Acyl Coenzyme A-Ld-Sm-Pool + 1-Acylglycerol-3P-Ld-Sm-Pool
